# myosin VIIa
KEGG ortholog K10359
Symbol: MYO7A, USH1B

Pathways
* Cadherin signaling (map04519)
* Motor proteins (map04814)

Diseases
* Deafness, autosomal dominant (H00604)
* Deafness, autosomal recessive (H00605)
* Usher syndrome (H00779)

Functional classification
* KEGG Orthology (KO) > Brite Hierarchies > Protein families: genetic information processing > Membrane trafficking
* KEGG Orthology (KO) > Brite Hierarchies > Protein families: signaling and cellular processes > Cilium and associated proteins
* KEGG Orthology (KO) > Brite Hierarchies > Protein families: signaling and cellular processes > Cytoskeleton proteins
* Membrane trafficking > Others > Actin-binding proteins > Myosins
* Cilium and associated proteins > Primary cilia and associated proteins > USH complex and associated proteins
* Cytoskeleton proteins > Eukaryotic cytoskeleton proteins > Actin filaments / Microfilaments > Actin-binding proteins > Myosins

Genes in model organisms
* Homo sapiens (human): MYO7A
* Mus musculus (house mouse): Myo7a
* Drosophila melanogaster (fruit fly): Myo28B1, ck
* Caenorhabditis elegans (nematode): hum-6
* Rattus norvegicus (rat): Myo7a
* Danio rerio (zebrafish): myo7aa, myo7ab

Cross-references
* GO: 0000146 0030507

References
* Lopes VS et al. The Usher 1B protein, MYO7A, is required for normal localization and function of the visual retinoid cycle enzyme, RPE65. Hum Mol Genet 20:2560-70 (2011) doi:10.1093/hmg/ddr155
